# Poly [ADP-ribose] polymerase 1 (gene PARP1, UniProt P18493, BMDBP00832)

Organism: Bos taurus
Type: enzyme
EC: 2.4.2.30, 2.4.2.-
General function: Involved in DNA binding
Specific function: Involved in the base excision repair (BER) pathway, by catalyzing the poly(ADP-ribosyl)ation of a limited number of acceptor proteins involved in chromatin architecture and in DNA metabolism. This modification follows DNA damages and appears as an obligatory step in a detection/signaling pathway leading to the reparation of DNA strand breaks. Mediates the poly(ADP-ribosyl)ation of APLF and CHFR. Positively regulates the transcription of MTUS1 and negatively regulates the transcription of MTUS2/TIP150. With EEF1A1 and TXK, forms a complex that acts as a T-helper 1 (Th1) cell-specific transcription factor and binds the promoter of IFN-gamma to directly regulate its transcription, and is thus involved importantly in Th1 cytokine production. Required for PARP9 and DTX3L recruitment to DNA damage sites. PARP1-dependent PARP9-DTX3L-mediated ubiquitination promotes the rapid and specific recruitment of 53BP1/TP53BP1, UIMC1/RAP80, and BRCA1 to DNA damage sites. Mediates serine ADP-ribosylation of target proteins following interaction with HPF1; HPF1 conferring serine specificity. Mediates the poly(ADP-ribosyl)ation of histones in a HPF1-dependent manner. Involved in the synthesis of ATP in the nucleus, together with NMNAT1, PARG and NUDT5. Nuclear ATP generation is required for extensive chromatin remodeling events that are energy-consuming.

## Associated metabolites
NAD; Niacinamide; NADH